olmutinib
Rattus norvegicus, Comparative Toxicogenomics Database, MeSH C000617753

Effects on cell and tissue processes:
- olmutinib affects regulation of cellular response to drug, in Microsomes, Liver (PMID 38401715)
- [olmutinib affects regulation of cellular response to drug] which results in decreased metabolism of Ticagrelor, in Microsomes, Liver (PMID 38401715)
- [[olmutinib affects regulation of cellular response to drug] which results in decreased metabolism of Ticagrelor] which results in decreased abundance of AR C124910XX, in Microsomes, Liver (PMID 38401715)
